A drug

Properties
Formula: C19H23NO3
Exact mass: 313.1678
Mol weight: 313.39

Efficacy
Analgesic (narcotic), Antitussive, Opioid receptor agonist

Targets
OPRM1

Pathways of the targets
Neuroactive ligand-receptor interaction (hsa04080)

Metabolism
Enzyme: CYP3A4

Interactions
Drug interaction

Class
Neuropsychiatric agent
DG01564  Opioid receptor agonist
DG01563  mu-Opioid receptor agonist
Metabolizing enzyme substrate
DG01633  CYP3A/CYP3A4 substrate
DG02913  CYP3A4 substrate

This drug is Ethylmorphine (BAN).
KEGG drug D07929

Classification
Anatomical Therapeutic Chemical (ATC) classification > R RESPIRATORY SYSTEM > R05 COUGH AND COLD PREPARATIONS > R05D COUGH SUPPRESSANTS, EXCL. COMBINATIONS WITH EXPECTORANTS > R05DA Opium alkaloids and derivatives > R05DA01 Ethylmorphine
Anatomical Therapeutic Chemical (ATC) classification > S SENSORY ORGANS > S01 OPHTHALMOLOGICALS > S01X OTHER OPHTHALMOLOGICALS > S01XA Other ophthalmologicals > S01XA06 Ethylmorphine
Drug groups > Neuropsychiatric agent > DG01564  Opioid receptor agonist > DG01563  mu-Opioid receptor agonist > DG01074  Ethylmorphine
Drug groups > Metabolizing enzyme substrate > DG01633  CYP3A/CYP3A4 substrate > DG02913  CYP3A4 substrate > DG01074  Ethylmorphine
Target-based classification of drugs > G Protein-coupled receptors > Rhodopsin family > Opioid > OPRM1
Drug metabolizing enzymes and transporters [br08309.html] > Drug metabolizing enzymes
Narcotics and psychotropics in Japan [br08308.html] > Narcotics by Control Act Article 2 Table 1 (76 substances)

Comment
Opium alkaloid
Same as: C07537
ATC code: R05DA01 S01XA06
Chemical structure group: DG01074

Cross-references
CAS: 76-58-4
PubChem: 96024624
LigandBox: D07929
NIKKAJI: J4.179C
